Relations of Homo sapiens CD3D in Comparative Toxicogenomics Database, through Pathway Commons
Gene-to-gene relations here were derived automatically, often by joining two papers through a shared chemical. They need not mean that one gene acts on the other.

CD3D changes the state of BGLAP [PMID 12898515, 17293108, 24792400]; BID [PMID 22615136, 24792400]; CAMP [PMID 15985530, 24792400]; CD14 [PMID 18495781, 24792400]; CDK4 [PMID 16322758, 24792400]; CDKN1B [PMID 16322758, 24792400]; COMT [PMID 24792400, 27450565]; CSF2 [PMID 24792400, 25773153]; CTNNB1 [PMID 16051482, 24792400]; CXCL8 [PMID 12753408, 24792400]; CYP1A1 [PMID 22837390, 24792400]; CYP24A1 [PMID 15647825, 15919092, 15992766, 19244278, 20206692, 20371703 and 2 more]; CYP7A1 [PMID 19106115, 20371703, 24792400]; GC [PMID 8370586, 24792400]; HNF4A [PMID 19106115, 20371703, 24792400]; IL1B [PMID 19186073, 24792400, 26091108]; IL2 [PMID 3093070, 8726661, 24792400]; IL6 [PMID 12753408, 24792400]; ITGAM [PMID 18495781, 24792400]; KLK3 [PMID 9231780, 24792400]; MED1 [PMID 15919092, 24792400]; MZF1 [PMID 18495781, 24792400]; NCOA1 [PMID 15489543, 15578590, 15647825, 20371703, 21917910, 22466564 and 2 more]; NCOA2 [PMID 15578590, 19106115, 20371703, 24792400, 25279795]; NCOA3 [PMID 15578590, 15919092, 24792400].
CD3D changes the state of NCOR1 [PMID 19106115, 20371703, 22466564, 24792400]; NCOR2 [PMID 19106115, 20371703, 21917910, 22466564, 24792400]; PPARGC1A [PMID 15908514, 19106115, 20371703, 24792400]; PTH [PMID 16221703, 16316325, 21350317, 24792400]; PTK2 [PMID 1883394, 8125934, 9846481, 10583594, 10677043, 11287959 and 13 more]; RUNX2 [PMID 17293108, 24792400]; RXRA [PMID 15578590, 15647825, 15919092, 15992766, 16204233, 19244278 and 6 more]; SLC30A10 [PMID 24792400, 27107558]; TNF [PMID 19186073, 20089671, 24792400]; TNPO1 [PMID 10843682, 24792400]; TRPV6 [PMID 17293108, 24792400]; TXNIP [PMID 10843682, 24792400]; VDR [PMID 7530193, 9525346, 10470102, 10799658, 10875257, 10927029 and 49 more].
CD3D controls expression of VDR.
CD3D controls production of calcitriol [PMID 24792400].
CD3D has its expression controlled by CDK5 [PMID 29705343]; NOG [PMID 27188386].
CD3D is affected by CGP 52608 [PMID 28238834]; Delta(9)-tetrahydrocannabinol [PMID 32272438]; N-Nitrosopyrrolidine [PMID 32234424]; aflatoxin B1 [PMID 20106945, 21632981, 22100608, 27153756]; all-trans-retinoic acid [PMID 33167477]; benzene [PMID 22214187]; benzo[a]pyrene [PMID 20106945, 21632981, 21871943, 22316170]; cadmium atom [PMID 24376830]; calcidiol [PMID 24792400]; calcitriol [PMID 24792400]; copper(II) sulfate [PMID 19549813]; diuron [PMID 35967413]; dorsomorphin [PMID 27188386]; hydroxychloroquine [PMID 28863153]; isotretinoin [PMID 20436886]; ketoconazole [PMID 24792400]; methamphetamine [PMID 29705343]; methotrexate [PMID 28863153]; nickel atom [PMID 25583101]; paracetamol [PMID 19784758, 22230336]; phenylmercury acetate [PMID 26272509, 27188386]; quercetin [PMID 21632981]; sulfasalazine [PMID 28863153]; valproic acid [PMID 28001369, 29154799].
CD3D is in a complex with CD247 [PMID 14681455, 15343367, 29789755, 31461748]; CD3E [PMID 14681455, 15343367, 29789755, 31461748]; CD3G [PMID 14681455, 15343367, 29789755, 31461748]; RORA.